# Probable 4-deoxy-4-formamido-L-arabinose-phosphoundecaprenol deformylase ArnD (gene ARND, UniProt Q5PNA7, HMDBP13766)

Organism: Salmonella enterica subsp. enterica serovar Paratyphi A str. ATCC 9150
EC: 3.5.1.n3
Specific function: Catalyzes the deformylation of 4-deoxy-4-formamido-L-arabinose-phosphoundecaprenol to 4-amino-4-deoxy-L-arabinose-phosphoundecaprenol. The modified arabinose is attached to lipid A and is required for resistance to polymyxin and cationic antimicrobial peptides.
Domains: Polysacc_deac_1 (PF01522)

## Associated metabolites
Lipopolysaccharide; Polymyxin

## Pathways
4-amino-4-deoxy-alpha-L-arabinose undecaprenyl phosphate biosynthesis; Amino sugar and nucleotide sugar metabolism (map00520); Cationic antimicrobial peptide (CAMP) resistance (map01503); lipopolysaccharide biosynthesis

## Gene Ontology
Biological process: 4-amino-4-deoxy-alpha-L-arabinopyranosyl undecaprenyl phosphate biosynthetic process; lipid A biosynthetic process; lipopolysaccharide biosynthetic process; response to antibiotic
Molecular function: hydrolase activity, acting on carbon-nitrogen (but not peptide) bonds, in linear amides

## References
PMID 15531882